Model of signaling pathways in RTK-expressing cells
VHL-deficient renal cancer cells gain resistance to mitochondria-activating apoptosis inducers by activating AKT through the IGF1R-PI3K pathway. Ryuji Yamaguchi, et al. Tumour Biol. 2016 Oct;37(10):13295-13306. PMC5097090, Fig. 6

The model of signaling pathways in RTK-expressing cells. (1) In RTK-activated cells, AKT is activated by PI3K, stabilizing the Bak-Mcl-1 association in the mitochondria. (2) In the absence of activated AKT, 2DG can induce the dissociation of Mcl-1 from Bak. (3) ABT-263 binds to Bcl-xL with high affinity, dissociating it from Bak. (4) When freed from all its inhibitory associations, Bak is activated, forming a pore on the mitochondria. (5) Cytochrome c is released into cytosol. (6) The release of cytochrome c triggers the assembly of the death inducing apoptosome in the cytosol
